4-amino-2,6-dinitrotoluene + UDP-alpha-D-glucose = 4-amino-2,6-dinitrotoluene beta-D-glucoside + UDP + H(+)
Rhea reaction RHEA:80491

Participants:
- 4-amino-2,6-dinitrotoluene: CHEBI:77424; formula C7H7N3O4, charge 0; SMILES Cc1c([N+](=O)[O-])cc(N)cc1[N+](=O)[O-]
- UDP-alpha-D-glucose [UDP-α-D-glucose(2−)]: CHEBI:58885; formula C15H22N2O17P2, charge -2; SMILES O=c1ccn([C@@H]2O[C@H](COP(=O)([O-])OP(=O)([O-])O[C@H]3O[C@H](CO)[C@@H](O)[C@H](O)[C@H]3O)[C@@H](O)[C@H]2O)c(=O)[nH]1
- 4-amino-2,6-dinitrotoluene beta-D-glucoside [4-amino-2,6-dinitrotoluene β-D-glucoside]: CHEBI:231524; formula C13H17N3O9, charge 0; SMILES Cc1c([N+](=O)[O-])cc(N[C@@H]2O[C@H](CO)[C@@H](O)[C@H](O)[C@H]2O)cc1[N+](=O)[O-]
- UDP [UDP(3−)]: CHEBI:58223; formula C9H11N2O12P2, charge -3; SMILES O=c1ccn([C@@H]2O[C@H](COP(=O)([O-])OP(=O)([O-])[O-])[C@@H](O)[C@H]2O)c(=O)[nH]1
- H(+) [hydron]: CHEBI:15378; formula H, charge 1; SMILES [H+]
Reaction SMILES (left to right): CC1=C([N+](=O)[O-])C=C(N)C=C1[N+](=O)[O-].O=C1C=CN([C@@H]2O[C@H](COP(=O)([O-])OP(=O)([O-])O[C@H]3O[C@H](CO)[C@@H](O)[C@H](O)[C@H]3O)[C@@H](O)[C@H]2O)C(=O)N1>>CC1=C([N+](=O)[O-])C=C(N[C@@H]2O[C@H](CO)[C@@H](O)[C@H](O)[C@H]2O)C=C1[N+](=O)[O-].O=C1C=CN([C@@H]2O[C@H](COP(=O)([O-])OP(=O)([O-])[O-])[C@@H](O)[C@H]2O)C(=O)N1.[H+]
Status: approved, chemically balanced.
Cross-references: MetaCyc RXN-9751

Literature: PMID:18702669
